Organism: Mus musculus

Receptors in cell-cell communication lists:
Itgb5 (Integrin beta-5): listed by Cain 2020, ConnectomeDB2025, LIANA mouse consensus, Skelly 2018; inferred from the human pair; PMID 12358597
A0A338P795: listed by OmniPath ligrecextra; PMID 12358597

Ligand: Ltbp3
Protein name: Latent-transforming growth factor beta-binding protein 3